Vitamin K 3
Sus scrofa, Comparative Toxicogenomics Database, MeSH D024483

Vitamin K 3 results in increased expression of protein:
- CAPN2, CASP12, HSP90B1, HSPA5 (PMID 16920763)

Vitamin K 3 results in increased cleavage of protein:
- CAPN2, CASP12 (PMID 16920763)

Vitamin K 3 results in increased expression of mRNA:
- HSP90B1, HSPA5 (PMID 18086661)

Vitamin K 3 results in increased activity of protein:
- ATF6 (PMID 18086661)

Vitamin K 3 results in increased phosphorylation of protein:
- MAPK8 (PMID 18086661)

Vitamin K 3 results in decreased activity of protein:
- TPO (PMID 11815678)

Vitamin K 3 results in increased splicing of mRNA:
- XBP1 (PMID 18086661)

Interactions in context:
- SOD2 inhibits the reaction [Vitamin K 3 results in increased activity of ATF6 protein] (PMID 18086661)
- PD 150606 inhibits the reaction [Vitamin K 3 results in increased expression of HSP90B1 protein] (PMID 16920763)
- PD 150606 inhibits the reaction [Vitamin K 3 results in increased expression of HSPA5 protein] (PMID 16920763)
- SOD2 results in decreased susceptibility to Vitamin K 3 (PMID 18086661)

Effects on cell and tissue processes:
- Vitamin K 3 inhibits the reaction [Bradykinin results in increased cGMP biosynthetic process], in Kidney Tubules, Proximal, Cell Line (PMID 12695417)
- Vitamin K 3 results in decreased cGMP biosynthetic process, in Kidney Tubules, Proximal, Cell Line (PMID 12695417)
- Vitamin K 3 results in increased superoxide anion generation, in Kidney Tubules, Proximal, Cell Line (PMID 12695417)
